Pathway figure: Acute methamphetamine (Meth) effects on altering astrocyte activity are mediated by TAAR1-coupled signaling and K+ channel dysfunction
Paper: Methamphetamine decreases k+ channel function in human fetal astrocytes by activating the trace amine-associated receptor type-1. Sonya Dave, et al. J Neurochem. 2019 Jan;148(1):29-45. PMC6522225, Fig. 7

Caption: Acute methamphetamine (Meth) effects on altering astrocyte activity are mediated by TAAR1-coupled signaling and K+ channel dysfunction. Astrocytes play a key role in regulating extracellular K+ homeostasis in the brain. Meth alters this dynamic function of astrocytes in regulating K+ homeostasis by suppressing K+ efflux through dysfunctional Kv, K2P and Kir channels. Acute Meth effects on altering K+ efflux through Kv channels are mediated by disrupting the TAAR1-coupled cAMP/PKA signaling pathway. The mechanism underlying acute Meth effects on suppressing K2P channel activity [leading to resting membrane potential (RMP) depolarization] could be mediated by dysfunction of the Gs/cAMP/PKA and/or Gq/phospholipase C (PLC)/protein kinase C (PKC) signaling pathway. Meth is a potent agonist for TAAR1. Direct activation of TAAR1 by Meth promotes the TAAR1/Gs/cAMP/PKA signaling pathway, as well as the TAAR1/Gq/PLC/PKC signaling pathway, thereby enhancing PKA/PKC-induced phosphorylation of Kv/K2P channels, respectively. Enhanced phosphorylation of Kv/K2P channels reduces their activity to conduct outflowing K+. Reducing K+ efflux from astrocytes via Kv/K2P channels decreases extracellular K+ levels ([K+]o). The Goldman-Hodgkin Katz equation indicates that reduced [K+]o results in Vm hyperpolarization of surrounding neurons; and therefore decreases their excitability. The mechanism, by which toxic/fatal level of Meth suppresses Kir channel activity, remains to be identified. These findings suggest that Meth disturbs functional and dynamic activity of astrocytes by altering the functional activity of Kv and K2P channels through the cAMP/PKA and likely PLC/PKC signaling pathway, respectively; and that could affect their interactions with neurons in the brain.
